# mannose PTS system EIIBCA component
KEGG ortholog K25814
Symbol: manP
EC: 2.7.1.191

[Reactions catalysed]
- Protein N(pi)-phospho-L-histidine + D-Mannose <=> Protein histidine + D-Mannose 6-phosphate (R02630)

[Pathways]
- Fructose and mannose metabolism (map00051)
- Metabolic pathways (map01100)
- Phosphotransferase system (PTS) (map02060)

[Functional classification]
- KEGG Orthology (KO) > Brite Hierarchies > Protein families: signaling and cellular processes > Transporters
- Enzymes > 2. Transferases > 2.7  Transferring phosphorus-containing groups > 2.7.1  Phosphotransferases with an alcohol group as acceptor > 2.7.1.191  protein-Npi-phosphohistidine---D-mannose phosphotransferase
- Transporters > Phosphotransferase system (PTS) > Enzyme II > Mannose-specific II component

[Genes in model organisms]
- Bacillus subtilis subsp. subtilis 168: manP

[Cross-references]
- COG: COG1445 COG1299 COG1762
- GO: 0008982
- TC: 4.A.2.1.6

[References]
- Sun T and Altenbuchner J. Characterization of a mannose utilization system in Bacillus subtilis. J Bacteriol 192:2128-39 (2010) doi:10.1128/JB.01673-09
- Wenzel M and Altenbuchner J. The Bacillus subtilis mannose regulator, ManR, a DNA-binding protein regulated by HPr and its cognate PTS transporter ManP. Mol Microbiol 88:562-76 (2013) doi:10.1111/mmi.12209
